CEP164: pathway-derived functional interactions
Reactome functional interaction network. Organism: Homo sapiens.

CEP164 acts on [catalysis] RAB8A.
CEP164 is acted on by [activation] SEPTIN2, YWHAZ.
CEP164 is acted on by [catalysis, same complex, shared input] PLK1.
CEP164 is functionally linked, without direction, to [same complex, shared input] ACTR1A, AHI1, AJUBA, AKAP9, ALMS1, ATR, ATRIP, B9D1, B9D2, BORA, C2CD3, CC2D2A, CCP110, CDK1, CDK5RAP2, CEP131, CEP135, CEP152, CEP162, CEP192, CEP250, CEP290, CEP41, CEP43, CEP57, CEP63, CEP70, CEP72, CEP76, CEP78, CEP83, CEP89, CEP97, CETN2, CHEK1, CKAP5, CLASP1, CLSPN, CNTRL, CPAP, CSNK1D, CSNK1E, DCTN1, DCTN2, DCTN3, DYNC1H1, DYNC1I2, DYNLL1, FBF1, HAUS1, HAUS2, HAUS3, HAUS4, HAUS5, HAUS6, HAUS7, HAUS8, HMMR, HSP90AA1, HUS1, IQCB1, KIF24, MAPRE1, MARK4, MKS1, MZT1, MZT2A, MZT2B, NDE1, NEDD1, NEK2, NINL, NME7, NPHP1, NPHP4, NUMA1, ODF2, OFD1, PAFAH1B1, PCM1, PCNT, PLK4, PPP2R1A, PRKACA, PRKAR2B, RAB11A, RAB3IP, RAD1, RAD17, RAD9A, RFC2, RFC3, RFC4, RFC5, RPA1, RPA2, RPGRIP1L, SCLT1, SDCCAG8, SFI1, SSNA1, TCTN1, TCTN2, TCTN3, TIMELESS, TIPIN, TMEM216, TMEM67, TOPBP1, TPX2, TTBK2, TUBA1A, TUBA4A, TUBB, TUBB4A, TUBB4B, TUBG1, TUBG2, TUBGCP2, TUBGCP3, TUBGCP4, TUBGCP5, TUBGCP6, YWHAE, YWHAG.
CEP164 is functionally linked, without direction, to [same complex] AURKA.